Relations of Homo sapiens MIR1306 in Comparative Toxicogenomics Database, through Pathway Commons

MIR1306 is affected by benzo[a]pyrene [PMID 27901495]; beryllium sulfate [PMID 33197057]; paracetamol [PMID 27397436, 28545106].